PCNA-p21 complex

Organism: Homo sapiens

Subunits:
Cyclin-dependent kinase inhibitor 1 (CDKN1A, UniProt P38936). May be involved in p53/TP53 mediated inhibition of cellular proliferation in response to DNA damage. Binds to and inhibits cyclin-dependent kinase activity, preventing phosphorylation of critical cyclin-dependent kinase substrates and blocking cell cycle progression. Functions in the nuclear localization and assembly of cyclin D-CDK4 complex and promotes its kinase activity towards RB1. At higher stoichiometric ratios, inhibits the kinase activity of the cyclin D-CDK4 complex. Inhibits DNA synthesis by DNA polymerase delta by competing with POLD3 for PCNA binding (PubMed:11595739).
Proliferating cell nuclear antigen (PCNA, UniProt P12004)